TBC1D25 (TBC1 domain family, member 25)
Signalling relations curated in SPIKE. Organism: Homo sapiens.

- Interacts with: PSAP (IP) [PMID 16713569]